Ligand: nefextinib
Type: synthetic organic

Targets:
- fms related receptor tyrosine kinase 3 [FLT3] (inhibitor, inhibition; pIC50 9.5; human)
- fms related receptor tyrosine kinase 3 [FLT3] (inhibitor, inhibition; pIC50 9.6; human)
- fms related receptor tyrosine kinase 3 [FLT3] (inhibitor, inhibition; pIC50 9.7; human)
- LCK proto-oncogene, Src family tyrosine kinase [LCK] (inhibitor, inhibition; pIC50 8.3; human)
- SRC proto-oncogene, non-receptor tyrosine kinase [SRC] (inhibitor, inhibition; pIC50 8.2; human)
- YES proto-oncogene 1, Src family tyrosine kinase [YES1] (inhibitor, inhibition; pIC50 8.2; human)